Organism: Homo sapiens
Source: PhosphoSitePlus regulatory sites

Modified sites with a known effect (3):
- K34 acetylation: FPVSYNDkFYKDVLE | domain Acetyltransf_1 | function: acetylation; enzymatic activity, induced | note: reduces histone acetylation and increases NAT activity, thereby increasing enzyme specificity | PMID 19744929
- K37 acetylation: SYNDKFYkDVLEVGE | domain Acetyltransf_1 | function: acetylation; enzymatic activity, induced | note: reduces histone acetylation and increases NAT activity, thereby increasing enzyme specificity | PMID 19744929
- K140 acetylation: ETKKNYYkRIEPADA | function: acetylation; enzymatic activity, induced | note: reduces histone acetylation and increases NAT activity, thereby increasing enzyme specificity | PMID 19744929

Protein: NAA50 (N-alpha-acetyltransferase 50, NatE catalytic subunit)
Protein type: ACETYLTRANSFERASE; Acetyltransferase; EC 2.3.1.-
UniProt: Q9GZZ1
